RHEA:45884: 12-methyloctadecanoyl-CoA + 2 malonyl-CoA + 2 H(+) = 4-hydroxy-6-(11-methylheptadecyl)-pyran-2-one + 2 CO2 + 3 CoA

Left side:
- 12-methyloctadecanoyl-CoA [12-methyloctadecanoyl-CoA(4−)]: CHEBI:84181; formula C40H68N7O17P3S, charge -4; SMILES CCCCCCC(C)CCCCCCCCCCC(=O)SCCNC(=O)CCNC(=O)[C@H](O)C(C)(C)COP(=O)([O-])OP(=O)([O-])OC[C@H]1O[C@@H](n2cnc3c(N)ncnc32)[C@H](O)[C@@H]1OP(=O)([O-])[O-]
- 2 x malonyl-CoA [malonyl-CoA(5−)]: CHEBI:57384; formula C24H33N7O19P3S, charge -5; SMILES CC(C)(COP(=O)([O-])OP(=O)([O-])OC[C@H]1O[C@@H](n2cnc3c(N)ncnc32)[C@H](O)[C@@H]1OP(=O)([O-])[O-])[C@@H](O)C(=O)NCCC(=O)NCCSC(=O)CC(=O)[O-]
- 2 x H(+) [hydron]: CHEBI:15378; formula H, charge 1; SMILES [H+]
Right side:
- 4-hydroxy-6-(11-methylheptadecyl)-pyran-2-one: CHEBI:85484; formula C23H40O3, charge 0; SMILES CCCCCCC(C)CCCCCCCCCCc1cc(O)cc(=O)o1
- 2 x CO2 [carbon dioxide]: CHEBI:16526; formula CO2, charge 0; SMILES O=C=O
- 3 x CoA [coenzyme A(4−)]: CHEBI:57287; formula C21H32N7O16P3S, charge -4; SMILES CC(C)(COP(=O)([O-])OP(=O)([O-])OC[C@H]1O[C@@H](n2cnc3c(N)ncnc32)[C@H](O)[C@@H]1OP(=O)([O-])[O-])[C@@H](O)C(=O)NCCC(=O)NCCS
Reaction SMILES (left to right): CCCCCCC(C)CCCCCCCCCCC(=O)SCCNC(=O)CCNC(=O)[C@H](O)C(C)(C)COP(=O)([O-])OP(=O)([O-])OC[C@H]1O[C@@H](N2C=NC3=C2N=CN=C3N)[C@H](O)[C@@H]1OP(=O)([O-])[O-].CC(C)(COP(=O)([O-])OP(=O)([O-])OC[C@H]1O[C@@H](N2C=NC3=C2N=CN=C3N)[C@H](O)[C@@H]1OP(=O)([O-])[O-])[C@@H](O)C(=O)NCCC(=O)NCCSC(=O)CC(=O)[O-].CC(C)(COP(=O)([O-])OP(=O)([O-])OC[C@H]1O[C@@H](N2C=NC3=C2N=CN=C3N)[C@H](O)[C@@H]1OP(=O)([O-])[O-])[C@@H](O)C(=O)NCCC(=O)NCCSC(=O)CC(=O)[O-].[H+].[H+]>>CCCCCCC(C)CCCCCCCCCCC1=CC(O)=CC(=O)O1.O=C=O.O=C=O.CC(C)(COP(=O)([O-])OP(=O)([O-])OC[C@H]1O[C@@H](N2C=NC3=C2N=CN=C3N)[C@H](O)[C@@H]1OP(=O)([O-])[O-])[C@@H](O)C(=O)NCCC(=O)NCCS.CC(C)(COP(=O)([O-])OP(=O)([O-])OC[C@H]1O[C@@H](N2C=NC3=C2N=CN=C3N)[C@H](O)[C@@H]1OP(=O)([O-])[O-])[C@@H](O)C(=O)NCCC(=O)NCCS.CC(C)(COP(=O)([O-])OP(=O)([O-])OC[C@H]1O[C@@H](N2C=NC3=C2N=CN=C3N)[C@H](O)[C@@H]1OP(=O)([O-])[O-])[C@@H](O)C(=O)NCCC(=O)NCCS
Status: approved, chemically balanced.

Enzymes curated in Swiss-Prot (1 proteins, 1 organisms):
- Mycobacterium tuberculosis (strain ATCC 25618 / H37Rv): pks18, Alpha-pyrone synthesis polyketide synthase-like Pks18 (P9WPF1; physiological direction left-to-right; experimental; PMID:15984864)

Literature: PMID:15984864
